Organism: Arabidopsis thaliana
Source: PlantGSEA

Genes (17):
AT1G69170 AT1G76580 SPL1 SPL10 SPL11 SPL12 SPL13A SPL13B SPL14 SPL15 SPL2 SPL3 SPL4 SPL5 SPL7 SPL8 SPL9

Set: SUPERFAMILY_OF_ZINC-COORDINATING_DNA-BINDING_PROTEINS_SBP-BOX_FAMILY_OF_PUTATIVE_PLANT_TRANSCRIPTION_FACTORS
Superfamily of zinc-coordinating DNA-binding proteins ,SBP-box family of putative plant transcription factors
Collection: other
